EC 2.7.1.91: sphinganine kinase (BRENDA) (part 4 of 11)
Reaction: ATP + sphinganine = ADP + sphinganine 1-phosphate
Ki in Homo sapiens: 0.006 mM for D,L-threo-dihydrosphingosine [Pitson 2000]; 0.008 mM for N,N-dimethylsphingosine [Pitson 2000]; 1 mM for ADP [Pitson 2000]; 0.0022 mM for B-5354c (SPHK2) [Kono 2002]; 0.003 mM for N,N-dimethylsphingosine (SPHK1) [Kono 2002]; 0.004 mM for F-12509A (SPHK1) [Kono 2002]; 0.004 mM for B-5354c (SPHK1) [Kono 2002]; 0.0055 mM for F-12509A (SPHK2) [Kono 2002]; 0.0086 mM for N,N-dimethylsphingosine (SPHK2) [Kono 2002]; 0.0037 mM for B5354c [Cuvillier 2007]; 0.004 mM for F-12509A [Cuvillier 2007]; 0.005 mM for dimethylsphingosine [Cuvillier 2007]; 0.01 mM for DL-threo-dihydrosphingosine [Cuvillier 2007]; 0.01 mM for (2R,3S,4E)-N-methyl-5-(4'-pentylphenyl)-2-aminopent-4-ene-1,3-diol [Paugh 2008a]; 0.002 mM for FTY720 (pH 7.4, 30°C) [Lim 2011]; 0.0145 mM for (S)-FTY720 vinylphosphonate (pH 7.4, 30°C) [Lim 2011]; 0.017 mM for 2-(4-hydroxyanilino)-4-(4-chlorophenyl)thiazole (pH 7.4, 30°C, competitive inhibition) [Lim 2011]; 0.048 mM for 2-(4-hydroxyanilino)-4-(4-chlorophenyl)thiazole (pH 7.4, 30°C, uncompetitive inhibition) [Lim 2011]; 0.00028 mM for N-(3-chloro-1,4-dioxo-1,4-dihydronaphthalen-2-yl)-N-cyclohexylacetamide (pH not specified in the publication, temperature not specified in the publication) [Gao 2012]; 0.0031 mM for 5-(4-chlorophenyl)-N-[2-(3,4-dihydroxyphenyl)ethyl]tricyclo[3.3.1.13,7]decane-2-carboxamide (pH not specified in the publication, temperature not specified in the publication) [Gao 2012]; 0.0042 mM for 5-(4-chlorophenyl)-N-[2-(3,4-dihydroxyphenyl)ethyl]tricyclo[3.3.1.13,7]decane-2-carboxamide (pH not specified in the publication, temperature not specified in the publication) [Gao 2012]; 0.0079 mM for 2-(4-hydroxyanilino)-4-(4-chlorophenyl)thiazole (pH not specified in the publication, temperature not specified in the publication) [Gao 2012]; 0.0093 mM for 5-(4-chlorophenyl)-N-(pyridin-4-ylmethyl)tricyclo[3.3.1.13,7]decane-2-carboxamide (pH not specified in the publication, temperature not specified in the publication) [Gao 2012]; 0.014 mM for (2S,3R,4E)-2-(dimethylamino)octadec-4-ene-1,3-diol (pH not specified in the publication, temperature not specified in the publication) [Gao 2012]; 0.016 mM for 2-(4-hydroxyanilino)-4-(4-chlorophenyl)thiazole (pH not specified in the publication, temperature not specified in the publication) [Gao 2012]; 0.016 mM for (2S,3R,4E)-2-(dimethylamino)octadec-4-ene-1,3-diol (pH not specified in the publication, temperature not specified in the publication) [Gao 2012]; 0.012 mM for (S)-amino(2-((3-(4-octylphenyl)-1,2,4-oxadiazol-5-yl)-methyl)pyrrolidin-1-yl)methaniminium chloride (pH and temperature not specified in the publication) [Patwardhan 2015]
Ki in Homo sapiens: 0.042 mM for (S)-2-(5-(4-octylphenyl)-1,3,4-oxadiazol-2-yl)pyrrolidin-1-ium 2,2,2-trifluoroacetate (pH and temperature not specified in the publication) [Patwardhan 2015]; 0.044 mM for (R)-2-(3-(4-octylphenyl)-1,2,4-oxadiazol-5-yl)pyrrolidine-1-carboximidamide (pH and temperature not specified in the publication) [Patwardhan 2015]; 0.056 mM for (S)-amino(2-(3-(4-octylphenyl)-1,2,4-oxadiazol-5-yl)-piperidin-1-yl)methaniminium (pH and temperature not specified in the publication) [Patwardhan 2015]; 0.065 mM for amino((2S,4R)-4-hydroxy-2-(3-(4-octylphenyl)-1,2,4-oxadiazol-5-yl)pyrrolidin-1-yl)methaniminium (pH and temperature not specified in the publication) [Patwardhan 2015]; 0.069 mM for amino((1S,3S)-3-hydroxy-2-(3-(4-octylphenyl)-1,2,4-oxadiazol-5-yl)pyrrolidin-1-yl)methaniminium (pH and temperature not specified in the publication) [Patwardhan 2015]; 0.07 mM for (S)-1-(2-methyl-1-(3-(4-octylphenyl)-1,2,4-oxadiazol-5-yl)-propyl)guanidine (pH and temperature not specified in the publication) [Patwardhan 2015]; 0.07 mM for amino((1S,4S)-4-hydroxy-2-(3-(4-octylphenyl)-1,2,4-oxadiazol-5-yl)pyrrolidin-1-yl)methaniminium (pH and temperature not specified in the publication) [Patwardhan 2015]; 0.075 mM for 1-((3-(4-octylphenyl)-1,2,4-oxadiazol-5-yl)methyl)guanidine (pH and temperature not specified in the publication) [Patwardhan 2015]; 0.075 mM for (S)-amino(2-((3-(4-octylphenyl)-1,2,4-oxadiazol-5-yl)-methyl)pyrrolidin-1-yl)methaniminium chloride (pH and temperature not specified in the publication) [Patwardhan 2015]; 0.077 mM for (S)-amino(2-(2-(3-(4-octylphenyl)-1,2,4-oxadiazol-5-yl)-ethyl)pyrrolidin-1-yl)methaniminium (pH and temperature not specified in the publication) [Patwardhan 2015]; 0.078 mM for (S)-1-(1-(3-(4-octylphenyl)-1,2,4-oxadiazol-5-yl)ethyl)-guanidine (pH and temperature not specified in the publication) [Patwardhan 2015]; 0.08 mM for (S)-amino(2-(2-(3-(4-octylphenyl)-1,2,4-oxadiazol-5-yl)-ethyl)pyrrolidin-1-yl)methaniminium (pH and temperature not specified in the publication) [Patwardhan 2015]; 0.083 mM for (R)-amino(2-((4-decylphenyl)carbamoyl)pyrrolidin-1-yl)-methaniminium 2,2,2-trifluoroacetate (pH and temperature not specified in the publication) [Patwardhan 2015]; 0.084 mM for amino(3-(3-(4-octylphenyl)-1,2,4-oxadiazol-5-yl)azetidin-1-yl)methaniminium (pH and temperature not specified in the publication) [Patwardhan 2015]; 0.085 mM for (S)-amino((2-hydroxy-1-(3-(4-octylphenyl)-1,2,4-oxadiazol-5-yl)ethyl)amino)methaniminium (pH and temperature not specified in the publication) [Patwardhan 2015]
Ki in Homo sapiens: 0.088 mM for 1-(1-(3-(4-octylphenyl)-1,2,4-oxadiazol-5-yl)cyclopropyl)-guanidine (pH and temperature not specified in the publication) [Patwardhan 2015]; 0.088 mM for (S)-2-(3-(4-octylphenyl)-1,2,4-oxadiazol-5-yl)pyrrolidine-1-carboximidamide (pH and temperature not specified in the publication) [Patwardhan 2015]; 0.088 mM for (R)-amino(3-(3-(4-octylphenyl)-1,2,4-oxadiazol-5-yl)-pyrrolidin-1-yl)methaniminium (pH and temperature not specified in the publication) [Patwardhan 2015]; 0.09 mM for 1-methyl-1-((3-(4-octylphenyl)-1,2,4-oxadiazol-5-yl)methyl)-guanidine (pH and temperature not specified in the publication) [Patwardhan 2015]; 0.09 mM for (S)-1-(1-(3-(4-octylphenyl)-1,2,4-oxadiazol-5-yl)ethyl)-guanidine (pH and temperature not specified in the publication) [Patwardhan 2015]; 0.09 mM for (S)-amino(2-(3-(4-octylphenyl)-1,2,4-oxadiazol-5-yl)-2,5-di-hydro-1H-pyrrol-1-yl)methaniminium 2,2,2-trifluoroacetate (pH and temperature not specified in the publication) [Patwardhan 2015]; 0.09 mM for amino(3-(3-(4-octylphenyl)-1,2,4-oxadiazol-5-yl)azetidin-1-yl)methaniminium (pH and temperature not specified in the publication) [Patwardhan 2015]; 0.09 mM for (S)-amino(2-((4-octylbenzamido)methyl)pyrrolidin-1-yl)-methaniminium 2,2,2-trifluoroacetate (pH and temperature not specified in the publication) [Patwardhan 2015]; 0.091 mM for (S)-amino(2-(5-(4-octylphenyl)-1,2,4-oxadiazol-3-yl)-pyrrolidin-1-yl)methaniminium (pH and temperature not specified in the publication) [Patwardhan 2015]; 0.091 mM for (S)-amino(2-((4-decylphenyl)carbamoyl)pyrrolidin-1-yl)-methaniminium 2,2,2-trifluoroacetate (pH and temperature not specified in the publication) [Patwardhan 2015]; 0.092 mM for (S)-2-(3-(4-octylphenyl)-1,2,4-oxadiazol-5-yl)azetidine-1-carboximidamide (pH and temperature not specified in the publication) [Patwardhan 2015]; 0.092 mM for amino((1S,3S)-3-hydroxy-2-(3-(4-octylphenyl)-1,2,4-oxadiazol-5-yl)pyrrolidin-1-yl)methaniminium (pH and temperature not specified in the publication) [Patwardhan 2015]; 0.093 mM for (R)-2-(3-(4-octylphenyl)-1,2,4-oxadiazol-5-yl)pyrrolidine-1-carboximidamide (pH and temperature not specified in the publication) [Patwardhan 2015]; 0.094 mM for (S)-1-(2-methyl-1-(3-(4-octylphenyl)-1,2,4-oxadiazol-5-yl)-propyl)guanidine (pH and temperature not specified in the publication) [Patwardhan 2015]; 0.094 mM for (S)-amino((2-hydroxy-1-(3-(4-octylphenyl)-1,2,4-oxadiazol-5-yl)ethyl)amino)methaniminium (pH and temperature not specified in the publication) [Patwardhan 2015]
Ki in Homo sapiens: 0.094 mM for (S)-amino(2-(3-(4-octylphenyl)-1,2,4-oxadiazol-5-yl)-2,5-di-hydro-1H-pyrrol-1-yl)methaniminium 2,2,2-trifluoroacetate (pH and temperature not specified in the publication) [Patwardhan 2015]; 0.095 mM for (S)-amino(2-(5-(4-octylphenyl)-1,2,4-oxadiazol-3-yl)-pyrrolidin-1-yl)methaniminium (pH and temperature not specified in the publication) [Patwardhan 2015]; 0.095 mM for (S)-amino(2-((4-octylbenzyl)carbamoyl)pyrrolidin-1-yl)-methaniminium 2,2,2-trifluoroacetate (pH and temperature not specified in the publication) [Patwardhan 2015]; 0.095 mM for (S)-amino(2-((4-octylbenzamido)methyl)pyrrolidin-1-yl)-methaniminium 2,2,2-trifluoroacetate (pH and temperature not specified in the publication) [Patwardhan 2015]; 0.096 mM for (S)-2-(3-(4-octylphenyl)-1,2,4-oxadiazol-5-yl)azetidine-1-carboximidamide (pH and temperature not specified in the publication) [Patwardhan 2015]; 0.096 mM for amino((1S,4S)-4-hydroxy-2-(3-(4-octylphenyl)-1,2,4-oxadiazol-5-yl)pyrrolidin-1-yl)methaniminium (pH and temperature not specified in the publication) [Patwardhan 2015]; 0.096 mM for (R)-amino(3-(3-(4-octylphenyl)-1,2,4-oxadiazol-5-yl)-pyrrolidin-1-yl)methaniminium (pH and temperature not specified in the publication) [Patwardhan 2015]; 0.096 mM for (S)-2-(5-(4-octylphenyl)-1,3,4-oxadiazol-2-yl)pyrrolidin-1-ium 2,2,2-trifluoroacetate (pH and temperature not specified in the publication) [Patwardhan 2015]; 0.098 mM for 1-methyl-1-((3-(4-octylphenyl)-1,2,4-oxadiazol-5-yl)methyl)-guanidine (pH and temperature not specified in the publication) [Patwardhan 2015]; 0.098 mM for (S)-2-(3-(4-octylphenyl)-1,2,4-oxadiazol-5-yl)pyrrolidine-1-carboximidamide (pH and temperature not specified in the publication) [Patwardhan 2015]; 0.098 mM for (S)-amino(2-(3-(4-octylphenyl)-1,2,4-oxadiazol-5-yl)-piperidin-1-yl)methaniminium (pH and temperature not specified in the publication) [Patwardhan 2015]; 0.098 mM for amino((2S,4R)-4-hydroxy-2-(3-(4-octylphenyl)-1,2,4-oxadiazol-5-yl)pyrrolidin-1-yl)methaniminium (pH and temperature not specified in the publication) [Patwardhan 2015]; 0.099 mM for 1-(1-(3-(4-octylphenyl)-1,2,4-oxadiazol-5-yl)cyclopropyl)-guanidine (pH and temperature not specified in the publication) [Patwardhan 2015]; 0.1 mM for (S)-amino(2-(2-(3-(4-octylphenyl)-1,2,4-oxadiazol-5-yl)-ethyl)pyrrolidin-1-yl)methaniminium chloride (pH and temperature not specified in the publication) [Patwardhan 2015]; 0.1 mM for (S)-amino(2-((4-decylphenyl)carbamoyl)pyrrolidin-1-yl)-methaniminium 2,2,2-trifluoroacetate (pH and temperature not specified in the publication) [Patwardhan 2015]
Ki in Homo sapiens: 0.1 mM for (R)-amino(2-((4-decylphenyl)carbamoyl)pyrrolidin-1-yl)-methaniminium 2,2,2-trifluoroacetate (pH and temperature not specified in the publication) [Patwardhan 2015]; 0.1 mM for (S)-amino(2-((4-octylbenzyl)carbamoyl)pyrrolidin-1-yl)-methaniminium 2,2,2-trifluoroacetate (pH and temperature not specified in the publication) [Patwardhan 2015]; 0.00002 mM for Amgen 82 (isoform SphK2, pH and temperature not specified in the publication) [Congdon 2016]; 0.0009 mM for (2S,3S)-3-hydroxy-2-[3-[6-(pentyloxy)naphthalen-2-yl]-1,2,4-oxadiazol-5-yl]pyrrolidine-1-carboximidamide (isoform SphK2, pH and temperature not specified in the publication) [Congdon 2016]; 0.00098 mM for (2S)-2-[3-[6-(pentyloxy)naphthalen-2-yl]-1,2,4-oxadiazol-5-yl]pyrrolidine-1-carboximidamide (isoform SphK2, pH and temperature not specified in the publication) [Congdon 2016]; 0.00098 mM for (2S,3S)-3-hydroxy-2-[3-[6-(2-methylpropoxy)naphthalen-2-yl]-1,2,4-oxadiazol-5-yl]pyrrolidine-1-carboximidamide (isoform SphK2, pH and temperature not specified in the publication) [Congdon 2016]; 0.00102 mM for (2S)-2-[3-[6-(hexyloxy)naphthalen-2-yl]-1,2,4-oxadiazol-5-yl]pyrrolidine-1-carboximidamide (isoform SphK2, pH and temperature not specified in the publication) [Congdon 2016]; 0.0014 mM for SLR080811 (isoform SphK2, pH and temperature not specified in the publication) [Congdon 2016]; 0.0038 mM for (2S)-2-[3-[6-(hexyloxy)naphthalen-2-yl]-1,2,4-oxadiazol-5-yl]pyrrolidine-1-carboximidamide (isoform SphK2, pH and temperature not specified in the publication) [Congdon 2016]; 0.0064 mM for (5Z)-3-(2-aminoethyl)-5-[3-(4-butoxyphenyl)propylidene]-1,3-thiazolidine-2,4-dione (isoform SphK2, pH and temperature not specified in the publication) [Congdon 2016]; 0.00004 mM for 1-[3-(3-dodecylphenyl)-1,2,4-oxadiazol-5-yl]cyclopropane-1-carboximidamide (isoform SphK1, pH and temperature not specified in the publication) [Houck 2016]; 0.000047 mM for (2S)-1-(4-[4-[3-(2-cyclohexylethyl)phenyl]-1,3-oxazol-2-yl]benzoyl)pyrrolidine-2-carboximidamide (isoform SphK1, pH and temperature not specified in the publication) [Houck 2016]; 0.00007 mM for 1-[3-(3-undecylphenyl)-1,2,4-oxadiazol-5-yl]cyclopropane-1-carboximidamide (isoform SphK1, pH and temperature not specified in the publication) [Houck 2016]; 0.000075 mM for (2S)-1-[3-[7-(cyclohexylmethoxy)heptyl]benzoyl]pyrrolidine-2-carboximidamide (isoform SphK1, pH and temperature not specified in the publication) [Houck 2016]; 0.0001 mM for 1-[3-(3-decylphenyl)-1,2,4-oxadiazol-5-yl]cyclopropane-1-carboximidamide (isoform SphK1, pH and temperature not specified in the publication) [Houck 2016]
Ki in Homo sapiens: 0.000125 mM for (2S)-1-(3-dodecylbenzoyl)pyrrolidine-2-carboximidamide (isoform SphK1, pH and temperature not specified in the publication) [Houck 2016]; 0.0002 mM for 1-[5-(3-dodecylphenyl)-1,3,4-oxadiazol-2-yl]cyclopropane-1-carboximidamide (isoform SphK1, pH and temperature not specified in the publication) [Houck 2016]; 0.0002 mM for N-(1-carbamimidoylcyclopropyl)-3-dodecylbenzamide (isoform SphK1, pH and temperature not specified in the publication) [Houck 2016]; 0.0003 mM for 1-carbamimidoyl-N-(3-dodecylphenyl)cyclopropane-1-carboxamide (isoform SphK1, pH and temperature not specified in the publication) [Houck 2016]; 0.00032 mM for 1-[3-(4-dodecylphenyl)-1,2,4-oxadiazol-5-yl]cyclopropane-1-carboximidamide (isoform SphK1, pH and temperature not specified in the publication) [Houck 2016]; 0.0004 mM for 1-[5-(3-dodecylphenyl)-1,2,4-oxadiazol-3-yl]cyclopropane-1-carboximidamide (isoform SphK1, pH and temperature not specified in the publication) [Houck 2016]; 0.00044 mM for 1-[3-(4-decylphenyl)-1,2,4-oxadiazol-5-yl]cyclopropane-1-carboximidamide (isoform SphK1, pH and temperature not specified in the publication) [Houck 2016]; 0.0005 mM for N-(1-carbamimidoylcyclopropyl)-3-dodecylbenzamide (isoform SphK2, pH and temperature not specified in the publication) [Houck 2016]; 0.00098 mM for 1-[3-(3-tridecylphenyl)-1,2,4-oxadiazol-5-yl]cyclopropane-1-carboximidamide (isoform SphK1, pH and temperature not specified in the publication) [Houck 2016]; 0.0012 mM for 1-[5-(4-dodecylphenyl)-1,3,4-oxadiazol-2-yl]cyclopropane-1-carboximidamide (isoform SphK2, pH and temperature not specified in the publication) [Houck 2016]; 0.0015 mM for (2S)-1-(3-dodecylbenzoyl)pyrrolidine-2-carboximidamide (isoform SphK2, pH and temperature not specified in the publication) [Houck 2016]; 0.0016 mM for 1-[5-(4-dodecylphenyl)-1,3,4-oxadiazol-2-yl]cyclopropane-1-carboximidamide (isoform SphK1, pH and temperature not specified in the publication) [Houck 2016]; 0.0025 mM for 1-[3-(4-tridecylphenyl)-1,2,4-oxadiazol-5-yl]cyclopropane-1-carboximidamide (isoform SphK1, pH and temperature not specified in the publication) [Houck 2016]; 0.003 mM for 1-[5-(4-dodecylphenyl)-1,2,4-oxadiazol-3-yl]cyclopropane-1-carboximidamide (isoform SphK1, pH and temperature not specified in the publication) [Houck 2016]; 0.003 mM for (2S)-1-[3-[7-(cyclohexylmethoxy)heptyl]benzoyl]pyrrolidine-2-carboximidamide (isoform SphK2, pH and temperature not specified in the publication) [Houck 2016]; 0.0034 mM for 1-[5-(4-dodecylphenyl)-1,2,4-oxadiazol-3-yl]cyclopropane-1-carboximidamide (isoform SphK2, pH and temperature not specified in the publication) [Houck 2016]
Ki in Homo sapiens: 0.0042 mM for (2S)-1-(4-[4-[3-(2-cyclohexylethyl)phenyl]-1,3-oxazol-2-yl]benzoyl)pyrrolidine-2-carboximidamide (isoform SphK2, pH and temperature not specified in the publication) [Houck 2016]; 0.0046 mM for N-(1-carbamimidoylcyclopropyl)-4-dodecylbenzamide (isoform SphK1, pH and temperature not specified in the publication) [Houck 2016]; 0.006 mM for 1-carbamimidoyl-N-(3-dodecylphenyl)cyclopropane-1-carboxamide (isoform SphK2, pH and temperature not specified in the publication) [Houck 2016]; 0.006 mM for 1-[3-(4-decylphenyl)-1,2,4-oxadiazol-5-yl]cyclopropane-1-carboximidamide (isoform SphK2, pH and temperature not specified in the publication) [Houck 2016]; 0.008 mM for 1-[3-(4-dodecylphenyl)-1,2,4-oxadiazol-5-yl]cyclopropane-1-carboximidamide (isoform SphK2, pH and temperature not specified in the publication) [Houck 2016]; 0.0081 mM for 1-[5-(3-dodecylphenyl)-1,3,4-oxadiazol-2-yl]cyclopropane-1-carboximidamide (isoform SphK2, pH and temperature not specified in the publication) [Houck 2016]; 0.0099 mM for 1-[3-(3-undecylphenyl)-1,2,4-oxadiazol-5-yl]cyclopropane-1-carboximidamide (isoform SphK2, pH and temperature not specified in the publication) [Houck 2016]; 0.0102 mM for 1-[5-(3-dodecylphenyl)-1,2,4-oxadiazol-3-yl]cyclopropane-1-carboximidamide (isoform SphK2, pH and temperature not specified in the publication) [Houck 2016]; 0.0103 mM for 1-[3-(3-decylphenyl)-1,2,4-oxadiazol-5-yl]cyclopropane-1-carboximidamide (isoform SphK2, pH and temperature not specified in the publication) [Houck 2016]; 0.0109 mM for N-(1-carbamimidoylcyclopropyl)-4-dodecylbenzamide (isoform SphK2, pH and temperature not specified in the publication) [Houck 2016]; 0.011 mM for 1-[3-(4-tridecylphenyl)-1,2,4-oxadiazol-5-yl]cyclopropane-1-carboximidamide (isoform SphK2, pH and temperature not specified in the publication) [Houck 2016]; 0.0117 mM for 1-[3-(3-tridecylphenyl)-1,2,4-oxadiazol-5-yl]cyclopropane-1-carboximidamide (isoform SphK2, pH and temperature not specified in the publication) [Houck 2016]; 0.0141 mM for 1-[3-(3-dodecylphenyl)-1,2,4-oxadiazol-5-yl]cyclopropane-1-carboximidamide (isoform SphK2, pH and temperature not specified in the publication) [Houck 2016]; 0.02 mM for VPC94075 (isoform SphK2, pH and temperature not specified in the publication) [Houck 2016]; 0.043 mM for 1-[3-(4-undecylphenyl)-1,2,4-oxadiazol-5-yl]cyclopropane-1-carboximidamide (isoform SphK2, pH and temperature not specified in the publication) [Houck 2016]; 0.055 mM for 1-[3-(4-undecylphenyl)-1,2,4-oxadiazol-5-yl]cyclopropane-1-carboximidamide (isoform SphK1, pH and temperature not specified in the publication) [Houck 2016]
Ki in Homo sapiens: 0.055 mM for N-[(2S)-1-amino-1-iminopropan-2-yl]-3-octylbenzamide (isoform SphK1, pH and temperature not specified in the publication) [Houck 2016]; 0.055 mM for VPC94075 (isoform SphK1, pH and temperature not specified in the publication) [Houck 2016]; 0.0000043 mM for PF-543 (isoform SphK1, at pH 7.4 and 23°C) [Kashem 2016]; 0.000089 mM for (2S)-2-[3-[3-(trifluoromethyl)-4-[[4-(trifluoromethyl)phenyl]methoxy]phenyl]-1,2,4-oxadiazol-5-yl]pyrrolidine-1-carboximidamide (isoform SphK2, at pH 8.0 and 25°C) [Tangadanchu 2020]; 0.00009 mM for (2S)-2-([3-[4-([4-[3-(trifluoromethyl)phenyl]-1,3-thiazol-2-yl]amino)phenyl]-1,2,4-oxadiazol-5-yl]methyl)pyrrolidine-1-carboximidamide (isoform SphK2, at pH 8.0 and 25°C) [Tangadanchu 2020]; 0.00012 mM for (2S)-2-([3-[4-([4-[3-(trifluoromethyl)phenyl]-1,3-thiazol-2-yl]amino)phenyl]-1,2,4-oxadiazol-5-yl]methyl)pyrrolidine-1-carboximidamide (isoform SphK1, at pH 8.0 and 25°C) [Tangadanchu 2020]; 0.0064 mM for (5Z)-3-(2-aminoethyl)-5-[3-(4-butoxyphenyl)propylidene]-1,3-thiazolidine-2,4-dione (isoform SphK2, at pH 8.0 and 25°C) [Tangadanchu 2020]; 0.0065 mM for (2S)-2-[3-[3-(trifluoromethyl)-4-[[4-(trifluoromethyl)phenyl]methoxy]phenyl]-1,2,4-oxadiazol-5-yl]pyrrolidine-1-carboximidamide (isoform SphK1, at pH 8.0 and 25°C) [Tangadanchu 2020]; 0.008 mM for N,N-dimethyl-4-(3-octylphenyl)-N-propylcyclohexan-1-aminium (isoform SphK2, at pH 8.0 and 25°C) [Tangadanchu 2020]; 0.016 mM for SLP-120701 (IC50 above 100 mM, isoform SphK2, at pH 8.0 and 25°C) [Tangadanchu 2020]; 0.06 mM for N,N-dimethyl-4-(3-octylphenyl)-N-propylcyclohexan-1-aminium (isoform SphK1, at pH 8.0 and 25°C) [Tangadanchu 2020]; 0.000089 mM for (S)-2-(3-(3-(trifluoromethyl)-4-((4-(trifluoromethyl)-benzyl)oxy)phenyl)-1,2,4-oxadiazol-5-yl)pyrrolidine-1-carboximidamide (isoform SphK2, at pH 8.0 and 25°C) [Sibley 2020]; 0.000089 mM for SLM6071469 (isoform SphK2, at pH 8.0 and 25°C) [Sibley 2020]; 0.000186 mM for (S)-2-(3-(3-cyclopropyl-4-((4-(trifluoromethyl)-benzyl)oxy)phenyl)-1,2,4-oxadiazol-5-yl)pyrrolidine-1-carboximidamide (isoform SphK2, at pH 8.0 and 25°C) [Sibley 2020]; 0.000192 mM for (S)-2-(3-(3-isopropyl-4-((4-(trifluoromethyl)benzyl)-oxy)phenyl)-1,2,4-oxadiazol-5-yl)pyrrolidine-1-carboximidamide (isoform SphK2, at pH 8.0 and 25°C) [Sibley 2020]; 0.000197 mM for (S)-2-(3-(3-(tert-butyl)-4-((4-(trifluoromethyl)benzyl)-oxy)phenyl)-1,2,4-oxadiazol-5-yl)pyrrolidine-1-carboximidamide (isoform SphK2, at pH 8.0 and 25°C) [Sibley 2020]; 0.000201 mM for (S)-2-(3-(3-propyl-4-((4-(trifluoromethyl)benzyl)oxy)-phenyl)-1,2,4-oxadiazol-5-yl)pyrrolidine-1-carboximidamide (isoform SphK2, at pH 8.0 and 25°C) [Sibley 2020]
Ki in Homo sapiens: 0.00037 mM for (2S)-2-[3-[4-(octyloxy)-3-(trifluoromethyl)phenyl]-1,2,4-oxadiazol-5-yl]pyrrolidine-1-carboximidamide (isoform SphK2, at pH 8.0 and 25°C) [Sibley 2020]; 0.00037 mM for SLM6031434 (isoform SphK2, at pH 8.0 and 25°C) [Sibley 2020]
IC50 in Homo sapiens: 0.0005 mM for 2-(p-hydroxyanilino)-4-(p-chlorophenyl)thiazole [Cuvillier 2007]; 0.0016 mM for S-12183b [Cuvillier 2007]; 0.0025 mM for S-12183a [Cuvillier 2007]; 0.00005 mM for (2S)-2-amino-N-(4-octylphenyl)-4-hydroxybutanamide (pH 7.5, 22°C) [Xiang 2009]; 0.000062 mM for (2S,3S)-3-hydroxy-N-(4-octylphenyl)pyrrolidine-2-carboxamide (pH 7.5, 22°C) [Xiang 2009]; 0.00043 mM for (2S,3S)-3-hydroxy-N-(4-octylbenzyl)pyrrolidine-2-carboxamide (pH 7.5, 22°C) [Xiang 2009]; 0.00065 mM for (2S,3R)-2-amino-N-(4-octylphenyl)-3-hydroxybutanamide (pH 7.5, 22°C) [Xiang 2009]; 0.00074 mM for (2R,3S)-2-[[(4-octylphenyl)amino]methyl]pyrrolidin-3-ol (pH 7.5, 22°C) [Xiang 2009]; 0.00002 mM for (2R,4S)-2-(hydroxymethyl)-1-[2-[4-([4-[4-(trifluoromethyl)phenyl]-1,3-thiazol-2-yl]amino)phenyl]ethyl]piperidin-4-ol (isoform SphK2, pH and temperature not specified in the publication) [Congdon 2016]; 0.000016 mM for PF-543 (at pH 7.4 and 37°C) [Vettorazzi 2020]; 0.0005 mM for SKI-II (at pH 7.4 and 37°C) [Vettorazzi 2020]; 0.0031 mM for (E)-6-methoxy-3-(3-(4-((4-(naphthalen-2-yl)pyrimidin-2-yl)amino)phenyl)-3-oxoprop-1-en-1-yl)quinolin-2(1H)-one (isoform SphK1, at pH 7.4 and 37°C) [Vettorazzi 2020]; 0.0071 mM for (E)-6,7-dimethoxy-3-(3-(4-((4-(naphthalen-2-yl)pyrimidin-2-yl)amino)phenyl)-3-oxoprop-1-en-1-yl)quinolin-2(1H)-one (isoform SphK2, at pH 7.4 and 37°C) [Vettorazzi 2020]; 0.0079 mM for 6-methoxy-3-(((4-((4-(naphthalen-2-yl)pyrimidin-2-yl)amino)phenyl)amino)methyl)quinolin-2(1H)-one (isoform SphK1, at pH 7.4 and 37°C) [Vettorazzi 2020]; 0.0089 mM for 6-methoxy-3-(((4-((4-(naphthalen-2-yl)pyrimidin-2-yl)amino)phenyl)amino)methyl)quinolin-2(1H)-one (isoform SphK2, at pH 7.4 and 37°C) [Vettorazzi 2020]; 0.0107 mM for 3-((4-(4-chlorophenyl)pyrimidin-2-yl)-1-yl)oxymethyl)quinolin-2(1H)-one (isoform SphK1, at pH 7.4 and 37°C) [Vettorazzi 2020]; 0.0139 mM for 6,7-dimethoxy-3-(((4-((4-(naphthalen-2-yl)pyrimidin-2-yl)amino)phenyl)amino)methyl)quinolin-2(1H)-one (isoform SphK2, at pH 7.4 and 37°C) [Vettorazzi 2020]; 0.0141 mM for (E)-6,7-dimethoxy-3-(3-(4-((4-(naphthalen-2-yl)pyrimidin-2-yl)amino)phenyl)-3-oxoprop-1-en-1-yl)quinolin-2(1H)-one (isoform SphK1, at pH 7.4 and 37°C) [Vettorazzi 2020]; 0.0156 mM for 6,7-dihydroxy-3-(((4-((4-(naphthalene-2-yl)pyrimidin-2-yl)amino)phenyl)amino)methyl)quinolin-2(1H)-one (isoform SphK2, at pH 7.4 and 37°C) [Vettorazzi 2020]; 0.0157 mM for 6,7-dihydroxy-3-(((4-((4-(naphthalene-2-yl)pyrimidin-2-yl)amino)phenyl)amino)methyl)quinolin-2(1H)-one (isoform SphK1, at pH 7.4 and 37°C) [Vettorazzi 2020]
IC50 in Homo sapiens: 0.0182 mM for 3-((4-(4-chlorophenyl)pyrimidin-2-yl)-1-yl)oxymethyl)quinolin-2(1H)-one (isoform SphK2, at pH 7.4 and 37°C) [Vettorazzi 2020]; 0.0187 mM for 6,7-dimethoxy-3-(((4-((4-(naphthalen-2-yl)pyrimidin-2-yl)amino)phenyl)amino)methyl)quinolin-2(1H)-one (isoform SphK1, at pH 7.4 and 37°C) [Vettorazzi 2020]; 0.0282 mM for (E)-3-(3-(4-((4-(4-chlorophenyl)pyrimidin-2-yl)amino)phenyl)-3-oxoprop-1-en-1-yl)-6-methoxyquinolin-2(1H)-one (isoform SphK1, at pH 7.4 and 37°C) [Vettorazzi 2020]; 0.0439 mM for 4-((4-(4-chlorophenyl)pyrimidin-2-yl)amino)phenol (isoform SphK1, at pH 7.4 and 37°C) [Vettorazzi 2020]; 0.0591 mM for 3-(((4-((4-(4-chlorophenyl)pyrimidin-2-yl)amino)phenyl)amino)methyl)-6,7-dimethoxyquinolin-2(1H)-one (isoform SphK1, at pH 7.4 and 37°C) [Vettorazzi 2020]; 0.0000017 mM for [(2R)-1-([4-[(3-cyclohexylphenoxy)methyl]phenyl]methyl)pyrrolidin-2-yl]methanol (IC50 below 0.0000017 mM, isoform SphK1, at pH 8.0 and 25°C) [Tangadanchu 2020]; 0.0000017 mM for [(2R)-1-([4-[(3-cyclohexylphenoxy)methyl]phenyl]methyl)pyrrolidin-2-yl]methanol (IC50 below 0.0000017 mM, isoform SphK2, at pH 8.0 and 25°C) [Tangadanchu 2020, Sibley 2020]; 0.0000036 mM for PF-543 (isoform SphK1, at pH 8.0 and 25°C) [Tangadanchu 2020]; 0.00002 mM for Amgen 23 (isoform SphK1, at pH 8.0 and 25°C) [Tangadanchu 2020]; 0.000048 mM for SLP7111228 (isoform SphK1, at pH 8.0 and 25°C) [Tangadanchu 2020]; 0.00016 mM for Amgen 23 (isoform SphK2, at pH 8.0 and 25°C) [Tangadanchu 2020]; 0.000234 mM for (S)-2-((3-(4-((4-(1-methyl-1H-pyrazol-4-yl)-1H-1,2,3-triazol-1-yl)methyl)phenyl)-1,2,4-oxadiazol-5-yl)methyl)pyrrolidine-1-carboximidamide (isoform SphK2, at pH 8.0 and 25°C) [Tangadanchu 2020]; 0.000248 mM for (S)-2-((3-(4-((4-cyclopropyl-1H-1,2,3-triazol-1-yl)methyl)phenyl)-1,2,4-oxadiazol-5-yl)pyrrolidine-1-carboximidamide (isoform SphK2, at pH 8.0 and 25°C) [Tangadanchu 2020]; 0.000254 mM for (S)-2-((3-(4-((4-butyl-1H-1,2,3-triazol-1-yl)methyl)phenyl)-1,2,4-oxadiazol-5-yl)pyrrolidine-1-carboximidamide (isoform SphK2, at pH 8.0 and 25°C) [Tangadanchu 2020]; 0.000261 mM for 1-(3-(4-((4-phenyl-1H-1,2,3-triazol-1-yl)methyl)phenyl)-1,2,4-oxadiazol-5-yl)cyclopropanecarboximidamide (isoform SphK2, at pH 8.0 and 25°C) [Tangadanchu 2020]; 0.000266 mM for (S)-2-((3-(4-((4-(4-methoxyphenyl)-1H-1,2,3-triazol-1-yl)methyl)phenyl)-1,2,4-oxadiazol-5-yl)-pyrrolidine-1-carboximidamide (isoform SphK2, at pH 8.0 and 25°C) [Tangadanchu 2020]; 0.000269 mM for 1-(3-(4-((4-(1-methyl-1H-pyrazol-5-yl)-1H-1,2,3-triazol-1-yl)methyl)phenyl)-1,2,4-oxadiazol-5-yl)cyclopropanecarboximidamide (isoform SphK2, at pH 8.0 and 25°C) [Tangadanchu 2020]
IC50 in Homo sapiens: 0.00028 mM for (2S)-2-([3-[4-([4-[3-(trifluoromethyl)phenyl]-1,3-thiazol-2-yl]amino)phenyl]-1,2,4-oxadiazol-5-yl]methyl)pyrrolidine-1-carboximidamide (isoform SphK2, at pH 8.0 and 25°C) [Tangadanchu 2020]; 0.000359 mM for (S)-2-((3-(4-((4-(4-(trifluoromethyl)phenyl)-1H-1,2,3-triazol-1-yl)methyl)phenyl)-1,2,4-oxadiazol-5-yl)pyrrolidine-1-carboximidamide (isoform SphK2, at pH 8.0 and 25°C) [Tangadanchu 2020]; 0.000391 mM for (S)-2-((3-(4-((4-(4-fluorophenyl)-1H-1,2,3-triazol-1-yl)methyl)phenyl)-1,2,4-oxadiazol-5-yl)-pyrrolidine-1-carboximidamide (isoform SphK2, at pH 8.0 and 25°C) [Tangadanchu 2020]; 0.000396 mM for (S)-2-((3-(4-((4-phenyl-1H-1,2,3-triazol-1-yl)methyl)phenyl)-1,2,4-oxadiazol-5yl)methyl)pyrrolidine-1-carboximidamide (isoform SphK2, at pH 8.0 and 25°C) [Tangadanchu 2020]; 0.000452 mM for (S)-2-((3-(4-((4-(pyridin-2-yl)-1H-1,2,3-triazol-1-yl)methyl)phenyl)-1,2,4-oxadiazol-5-yl)methyl)pyrrolidine-1-carboximidamide (isoform SphK2, at pH 8.0 and 25°C) [Tangadanchu 2020]; 0.00064 mM for (S)-2-((3-(4-((4-(4-methoxyphenyl)-1H-1,2,3-triazol-1-yl)methyl)phenyl)-1,2,4-oxadiazol-5-yl)methyl)pyrrolidine-1-carboximidamide (isoform SphK2, at pH 8.0 and 25°C) [Tangadanchu 2020]; 0.000687 mM for (S)-2-((3-(4-((4-(thiophen-2-yl)-1H-1,2,3-triazol-1-yl)methyl)phenyl)-1,2,4-oxadiazol-5-yl)-pyrrolidine-1-carboximidamide (isoform SphK2, at pH 8.0 and 25°C) [Tangadanchu 2020]; 0.000717 mM for 1-(3-(4-((4-cyclopropyl-1H-1,2,3-triazol-1-yl)methyl)phenyl)-1,2,4-oxadiazol-5-yl)cyclopropanecarboximidamide (isoform SphK2, at pH 8.0 and 25°C) [Tangadanchu 2020]; 0.000909 mM for (S)-2-(3-(4-((4-(pyridin-2-yl)-1H-1,2,3-triazol-1-yl)methyl)phenyl)-1,2,4-oxadiazol-5-yl)pyrrolidine-1-carboximidamide (isoform SphK2, at pH 8.0 and 25°C) [Tangadanchu 2020]; 0.002 mM for CB5468139 (IC50 above 0.01 mM, isoform SphK1, at pH 8.0 and 25°C) [Tangadanchu 2020]; 0.0064 mM for K145 (isoform SphK2, at pH 8.0 and 25°C) [Tangadanchu 2020]; 0.0069 mM for MP-A08 (isoform SphK2, at pH 8.0 and 25°C) [Tangadanchu 2020]; 0.0098 mM for ABC294640 (isoform SphK2, at pH 8.0 and 25°C) [Tangadanchu 2020]; 0.01 mM for SLP7111228 (IC50 above 0.01 mM, isoform SphK2, at pH 8.0 and 25°C) [Tangadanchu 2020]; 0.0165 mM for (R)-FTY720-OMe (isoform SphK2, at pH 8.0 and 25°C) [Tangadanchu 2020]; 0.022 mM for SG-12 (isoform SphK2, at pH 8.0 and 25°C) [Tangadanchu 2020]; 0.027 mM for MP-A08 (isoform SphK1, at pH 8.0 and 25°C) [Tangadanchu 2020]; 100 mM for CB5468139 (IC50 above 100 mM, isoform SphK2, at pH 8.0 and 25°C) [Tangadanchu 2020]
KM in Homo sapiens: simple quantitative radio-assay [Stoffel 1973a]; 0.072 mM for D-(+)-erythro-sphinganine [Stoffel 1973b]; 1 mM for L-(-)-threo-sphinganine [Stoffel 1973b]; 0.016 mM for D-erythrosphinganine (as bovine serum albumin complex) [Pitson 2000]; 0.02 mM for DL-erythro-dihydrosphingosine [Pitson 2000]; 0.077 mM for ATP [Pitson 2000]; assay for measurement of intracellular levels of free sphingoid bases [Olivera 1994]; substrate kinetic analysis [Roberts 2004]; 0.0034-0.0138 mM for D-erythro-sphingosine (isozyme SPHK2) [Baumruker 2005]; 0.005-0.0156 mM for D-erythro-sphingosine (isozyme SPHK1) [Baumruker 2005]; kinetics, isozymes SPHK1 and SPHK2 [Billich 2003]; 0.014 mM for sphingosine (pH 7.4, 30°C, recombinant isozyme SPHK2) [Billich 2003]; 0.016 mM for sphingosine (pH 7.4, 30°C, recombinant isozyme SPHK1) [Billich 2003]; 0.018 mM for FTY720 (pH 7.4, 30°C, recombinant isozyme SPHK2) [Billich 2003]; 0.785 mM for FTY720 (about, pH 7.4, 30°C, recombinant isozyme SPHK1) [Billich 2003]; 0.0138 mM for sphingosine [Taha 2006b]; 0.0156 mM for sphingosine [Taha 2006b]; 0.07-0.1 mM for ATP [Taha 2006b]; 0.0076 mM for sphingosine (in 50 mM HEPES, pH 7.4, 10 mM KCl, 15 mM MgCl2, 0.1% Triton X-100, 20% glycerol, 2 mM orthovanadate, 2 mM dithiothreitol, 10 mM NaF, and 1 mM deoxypyridoxine) [Don 2007]; 1 mM for nitrobenzoxadiazole-labeled sphingosine (pH 7.4, 35°C, presence of 10 microM 3-O-sulfogalactosylceramide) [Don 2009]; 1.7 mM for nitrobenzoxadiazole-labeled sphingosine (pH 7.4, 35°C) [Don 2009]; 1.7 mM for nitrobenzoxadiazole-labeled sphingosine (pH 7.4, 35°C, presence of 25 microM 3-O-sulfogalactosylceramide) [Don 2009]; 3.6 mM for nitrobenzoxadiazole-labeled sphingosine (pH 7.4, 35°C, presence of 4 microM 3-O-sulfogalactosylceramide) [Don 2009]; enzyme is an oligomeric protein containing noncooperative catalytic sites, the allosteric site exerts an autoinhibition of the catalytic site [Lim 2011]; kinetic values of wild-type and mutant enzymes, overview [Baker 2013]; 0.00247 mM for D-erythro-sphingosine (pH and temperature not specified in the publication, deletion mutant DELTA364-384) [Baker 2013]; 0.0102 mM for D-erythro-sphingosine (pH and temperature not specified in the publication, mutant E182Q) [Baker 2013]; 0.014 mM for D-erythro-sphingosine (pH and temperature not specified in the publication, mutant K103R) [Baker 2013]; 0.018 mM for D-erythro-sphingosine (pH and temperature not specified in the publication, mutant G26A) [Baker 2013]; 0.019 mM for D-erythro-sphingosine (pH and temperature not specified in the publication, mutant K29A) [Baker 2013]

References:
[Stoffel 1973a] Stoffel, W.; Heimann, G.; Hellenbroich, B. Sphingosine kinase in blood platelets (1973), Hoppe-Seyler's Z. Physiol. Chem., 354, 562-566.
[Stoffel 1973b] Stoffel, W.; Hellenbroich, B.; Heimann, G. Properties and specificities of sphingosine kinase from blood platelets (1973), Hoppe-Seyler's Z. Physiol. Chem., 354, 1311-1316.
[Pitson 2000] Pitson, S.M.; D'Andrea R.J.; Vandeleur, L.; Moretti, P.A.; Xia, P.; Gamble, J.R.; Vadas, M.A.; Wattenberg, B.W. Human sphingosine kinase: purification, molecular cloning and characterization of the native and recombinant enzymes (2000), Biochem. J., 350, 429-441.
[Olivera 1994] Olivera, A.; Rosenthal, J.; Spiegel, S. Sphingosine kinase from Swiss 3T3 fibroblasts: a convenient assay for the measurement of intracellular levels of free sphingoid bases (1994), Anal. Biochem., 223, 306-312.
[Kono 2002] Kono, K.; Sugiura, M.; Kohama, T. Inhibition of recombinant sphingosine kinases by novel inhibitors of microbial origin, F-12509A and B-5354c (2002), J. Antibiot., 55, 99-103.
[Roberts 2004] Roberts, J.L.; Moretti, P.A.B.; Darrow, A.L.; Derian, C.K.; Vadas, M.A.; Pitson, S.M. An assay for sphingosine kinase activity using biotinylated sphingosine and streptavidin-coated membranes (2004), Anal. Biochem., 331, 122-129.
[Baumruker 2005] Baumruker, T.; Bornancin, F.; Billich, A. The role of sphingosine and ceramide kinases in inflammatory responses (2005), Immunol. Lett., 96, 175-185.
[Billich 2003] Billich, A.; Bornancin, F.; Devay, P.; Mechtcheriakova, D.; Urtz, N.; Baumruker, T. Phosphorylation of the immunomodulatory drug FTY720 by sphingosine kinases (2003), J. Biol. Chem., 278, 47408-47415.
[Cuvillier 2007] Cuvillier, O. Sphingosine kinase-1 - a potential therapeutic target in cancer (2007), Anticancer Drugs, 18, 105-110.
[Taha 2006b] Taha, T.A.; Hannun, Y.A.; Obeid, L.M. Sphingosine kinase: biochemical and cellular regulation and role in disease (2006), J. Biochem. Mol. Biol., 39, 113-131.
[Don 2007] Don, A.S.; Martinez-Lamenca, C.; Webb, W.R.; Proia, R.L.; Roberts, E.; Rosen, H. Essential requirement for sphingosine kinase 2 in a sphingolipid apoptosis pathway activated by FTY720 analogues (2007), J. Biol. Chem., 282, 15833-15842.
[Paugh 2008a] Paugh, S.W.; Paugh, B.S.; Rahmani, M.; Kapitonov, D.; Almenara, J.A.; Kordula, T.; Milstien, S.; Adams, J.K.; Zipkin, R.E.; Grant, S.; Spiegel, S. A selective sphingosine kinase 1 inhibitor integrates multiple molecular therapeutic targets in human leukemia (2008), Blood, 112, 1382-1391.
[Don 2009] Don, A.S.; Rosen, H. A lipid binding domain in sphingosine kinase 2 (2009), Biochem. Biophys. Res. Commun., 380, 87-92.
[Xiang 2009] Xiang, Y.; Asmussen, G.; Booker, M.; Hirth, B.; Kane, J.L.; Liao, J.; Noson, K.D.; Yee, C. Discovery of novel sphingosine kinase 1 inhibitors (2009), Bioorg. Med. Chem. Lett., 19, 6119-6121.
[Lim 2011] Lim, K.G.; Tonelli, F.; Li, Z.; Lu, X.; Bittman, R.; Pyne, S.; Pyne, N.J. FTY720 analogues as sphingosine kinase 1 inhibitors: enzyme inhibition kinetics, allosterism, proteasomal degradation, and actin rearrangement in MCF-7 breast cancer cells (2011), J. Biol. Chem., 286, 18633-18640.
[Gao 2012] Gao, P.; Peterson, Y.; Smith, R.; Smith, C. Characterization of isoenzyme-selective inhibitors of human sphingosine kinases (2012), PLoS ONE, 7, e44543.
[Baker 2013] Baker, D.; Pham, T.; Sparks, M. Structure and catalytic function of sphingosine kinases: analysis by site-directed mutagenesis and enzyme kinetics (2013), Biochim. Biophys. Acta, 1831, 139-146.
[Patwardhan 2015] Patwardhan, N.N.; Morris, E.A.; Kharel, Y.; Raje, M.R.; Gao, M.; Tomsig, J.L.; Lynch, K.R.; Santos, W.L. Structure-activity relationship studies and in vivo activity of guanidine-based sphingosine kinase inhibitors: discovery of SphK1- and SphK2-selective inhibitors (2015), J. Med. Chem., 58, 1879-1899.
[Congdon 2016] Congdon, M.D.; Kharel, Y.; Brown, A.M.; Lewis, S.N.; Bevan, D.R.; Lynch, K.R.; Santos, W.L. Structure-activity relationship studies and molecular modeling of naphthalene-based sphingosine kinase 2 inhibitors (2016), ACS Med. Chem. Lett., 7, 229-234 .
[Houck 2016] Houck, J.D.; Dawson, T.K.; Kennedy, A.J.; Kharel, Y.; Naimon, N.D.; Field, S.D.; Lynch, K.R.; Macdonald, T.L. Structural requirements and docking analysis of amidine-based sphingosine kinase 1 inhibitors containing oxadiazoles (2016), ACS Med. Chem. Lett., 7, 487-492 .
[Kashem 2016] Kashem, M.; Kennedy, C.; Fogarty, K.; Dimock, J.; Zhang, Y.; Sanville-Ross, M.; Skow, D.; Brunette, S.; Swantek, J.; Hummel, H.; Swindle, J.; Nelson, R. A high-throughput genetic complementation assay in yeast cells identified selective inhibitors of sphingosine kinase 1 not found using a cell-free enzyme assay (2016), Assay Drug Dev. Technol., 14, 39-49 .
[Vettorazzi 2020] Vettorazzi, M.; Insuasty, D.; Lima, S.; Gutierrez, L.; Nogueras, M.; Marchal, A.; Abonia, R.; Andujar, S.; Spiegel, S.; Cobo, J.; Enriz, R. Design of new quinolin-2-one-pyrimidine hybrids as sphingosine kinases inhibitors (2020), Bioorg. Chem., 94, 103414 .
[Tangadanchu 2020] Tangadanchu, V.K.R.; Jiang, H.; Yu, Y.; Graham, T.J.A.; Liu, H.; Rogers, B.E.; Gropler, R.; Perlmutter, J.; Tu, Z. Structure-activity relationship studies and bioactivity evaluation of 1,2,3-triazole containing analogues as a selective sphingosine kinase-2 inhibitors (2020), Eur. J. Med. Chem., 206, 112713 .
[Sibley 2020] Sibley, C.D.; Morris, E.A.; Kharel, Y.; Brown, A.M.; Huang, T.; Bevan, D.R.; Lynch, K.R.; Santos, W.L. Discovery of a small side cavity in sphingosine kinase 2 that enhances inhibitor potency and selectivity (2020), J. Med. Chem., 63, 1178-1198 .